MNXR99276: Beta oxidation fatty acid

Reaction: NADH + acetyl-CoA + FADH2 + C10:1 fatty acyl-coa, derived from C18:1 = FAD + C12:1 fatty acyl-coa, derived from C18:1 + CoA + NAD(+) + H2O
Not balanced or not checked.

The same reaction in each source database:
- BiGG FAOXC121_5Em (Beta oxidation fatty acid): Acetyl-CoA + Flavin adenine dinucleotide reduced + H+ + Nicotinamide adenine dinucleotide - reduced + C10:1 fatty acyl-coa, derived from C18:1 = Coenzyme A + Flavin adenine dinucleotide oxidized + H2O H2O + Nicotinamide adenine dinucleotide + C12:1 fatty acyl-coa, derived from C18:1
